Ratushny2012_ASSURE_I (BioModels BIOMD0000000420)

Organism: Saccharomyces cerevisiae
Publication: PMID 22531117
Annotated as: GO:0006355

This model is from the article:
Asymmetric positive feedback loops reliably control biological responses
Alexander V Ratushny, Ramsey A Saleem, Katherine Sitko, Stephen A Ramsey & John D Aitchison Mol Syst Biol. 2012 Apr 24;8:577. 22531117 ,
Abstract:
Positive feedback is a common mechanism enabling biological systems to respond to stimuli in a switch-like manner. Such systems are often characterized by the requisite formation of a heterodimer where only one of the pair is subject to feedback. This ASymmetric Self-UpREgulation (ASSURE) motif is central to many biological systems, including cholesterol homeostasis (LXRα/RXRα), adipocyte differentiation (PPARγ/RXRα), development and differentiation (RAR/RXR), myogenesis (MyoD/E12) and cellular antiviral defense (IRF3/IRF7). To understand why this motif is so prevalent, we examined its properties in an evolutionarily conserved transcriptional regulatory network in yeast (Oaf1p/Pip2p). We demonstrate that the asymmetry in positive feedback confers a competitive advantage and allows the system to robustly increase its responsiveness while precisely tuning the response to a consistent level in the presence of varying stimuli. This study reveals evolutionary advantages for the ASSURE motif, and mechanisms for control, that are relevant to pharmacologic intervention and synthetic biology applications.

Compartments: univ (size 1) GO:0005623

Species
- P2: initial 10; GO:0003675
- Target: initial 10

Reactions
1. ___r1: (nothing) => P2
   rate = ks * (k0 + (dsp1p2kd / ka)^h) / (1 + (dsp1p2kd / ka)^h)
2. ___r2: P2 => (nothing)
   rate = __RATE__ * P2
   with __RATE__ = 0.1
3. ___r3: (nothing) => Target
   rate = ks * (k0 + (dsp1p2kd / ka)^h) / (1 + (dsp1p2kd / ka)^h)
4. ___r4: Target => (nothing)
   rate = __RATE__ * Target
   with __RATE__ = 0.1

Rules and equations
- dsp1ksp = Ksp / 2 * (1 + (s + P1) / Ksp - ((1 + (s + P1) / Ksp)^2 - 4 * s * P1 / Ksp^2)^0.5)
- dsp1p2kd = Kd / 2 * (1 + (dsp1ksp + P2 * univ) / Kd - ((1 + (dsp1ksp + P2 * univ) / Kd)^2 - 4 * dsp1ksp * P2 * univ / Kd^2)^0.5)

Parameters
Kd = 1e-05; Ksp = 0.001; P1 = 40; h = 2; k0 = 0.1; ka = 40; ks = 10; ku = 0.1; s = 1000